# Cyanophage dATP/dGTP diphosphohydrolase
KEGG ortholog K25500
Symbol: mazZ
EC: 3.6.1.-

[Reactions catalysed]
  dGTP + H2O <=> dGMP + Diphosphate (R01855)

[Pathways]
  Purine metabolism (map00230)
  Metabolic pathways (map01100)

[Functional classification]
  KEGG Orthology (KO) > Brite Hierarchies > Viral protein families > Viral proteins
  Viral proteins > dsDNA viruses (phages) > Other phage

[References]
  Czernecki D et al. Characterization of a triad of genes in cyanophage S-2L sufficient to replace adenine by 2-aminoadenine in bacterial DNA. Nat Commun 12:4710 (2021) doi:10.1038/s41467-021-25064-x
